Reactions and enzymes of one metabolic pathway
1. agroclavine + NADP+ = 6,8-dimethyl-6,7,8,9-tetradehydroergoline + NADPH + H+
   enzyme: agroclavine dehydrogenase (EC 1.5.1.46)
   note: natural substrates
   ids: MetaCyc RXN-11390; BRENDA BR50393
2. Agroclavine + NADPH + H+ + Oxygen <=> Elymoclavine + NADP+ + H2O
   enzyme:  (EC 1.14.13)
   note: This is a hypothetical reaction |CITS: [10071219]|.; natural substrates
   ids: MetaCyc RXN-11411
3. Paspalic acid <=> Lysergic acid
   enzyme:  (EC SPONTANEOUS);  (EC 5.3.3)
   note: natural substrates
   ids: MetaCyc RXN-11395
4. Chanoclavine-I aldehyde + H+ <=> 6,8-Dimethyl-6,7,8,9-tetradehydroergoline + H2O
   enzyme:  (EC SPONTANEOUS)
   note: This reaction occurs only in the presence of |FRAME: GLUTATHIONE|.; natural substrates
   ids: MetaCyc RXN-13469
5. elymoclavine aldehyde + dioxygen + NADPH = paspalate + H2O + NADP+
   enzyme:  (EC 1.14.13)
   note: natural substrates
   ids: MetaCyc RXN-11394
6. elymoclavine + dioxygen + NADPH + H+ = elymoclavine aldehyde + H2O + NADP+
   enzyme:  (EC 1.14.13)
   note: natural substrates
   ids: MetaCyc RXN-13483
7. lysergate + L-alanine + L-phenylalanine + L-proline + H+ + oxidized electron carrier = ergotamine + H2O + reduced two electron carrier
   enzyme: no enzyme assigned
   note: natural substrates, generic
   ids: MetaCyc RXN-11399
Gene names in square brackets are Swiss-Prot proteins with that EC number.

Pathway: ergotamine biosynthesis (MetaCyc pathway; reactions matched in BKMS-react)